5-((1,5-bis(4-methoxyphenyl)pyrazol-3-yl)dimethoxymethyl)-2-chlorobenzamide
Mus musculus, Comparative Toxicogenomics Database, MeSH C116824

Interactions in context:
- 5-((1,5-bis(4-methoxyphenyl)pyrazol-3-yl)dimethoxymethyl)-2-chlorobenzamide inhibits the reaction [Arachidonic Acid results in increased expression of MPO protein] (PMID 9831321)
